Organism: Homo sapiens

Regulation collected from pathway and interaction resources:
1. RAN (GTP-binding nuclear protein Ran) activates [this gene product] [HINT, HPRD, SPIKE, Wang; PMID 11932251, 9637251, 16189514]
2. AKT1 (RAC-alpha serine/threonine-protein kinase) acts on [this gene product] [HPRD, PhosphoSite, REACH, SIGNOR, Sparser, iPTMnet, phosphoELM; PMID 18280241, 25247763]
3. RPS6KA1 (Ribosomal protein S6 kinase alpha-1) activates [this gene product] [HPRD, PhosphoSite, SIGNOR, Sparser, iPTMnet, phosphoELM; PMID 18280241, 21531565]
4. ATM (Serine-protein kinase ATM) acts on [this gene product] [SPIKE; PMID 17525332]
5. ATR (Serine/threonine-protein kinase ATR) acts on [this gene product] [SPIKE; PMID 18077418]
6. RPS6KA3 (Ribosomal protein S6 kinase alpha-3) activates [this gene product] [HPRD, PhosphoSite, SIGNOR, iPTMnet, phosphoELM; PMID 18280241]
7. AR (Androgen receptor) regulates transcription of [this gene product] [HTRIdb; PMID 20610535]
8. Phosphorylation at Ser57 by RPS6KA1 [SIGNOR; PMID 18280241]; RPS6KA3 [SIGNOR; PMID 18280241]
9. Phosphorylation at Ser126 by RPS6KA1 [HPRD, PhosphoSite, SIGNOR, Sparser, phosphoELM; PMID 18280241, 21531565]; AKT1 [HPRD, PhosphoSite, REACH, SIGNOR, Sparser, phosphoELM; PMID 18280241, 25247763]; RPS6KA3 [HPRD, PhosphoSite, phosphoELM]
10. Binding partners, no direction known: MORN4 [HINT, HuRI; PMID 33961781]

Intercellular roles and location: intracellular
SignaLink pathways: WNT

Target: RANBP3
Identifier: Q9H6Z4
Protein name: Ran-binding protein 3